Candidate Homo sapiens genes, from OCR of the figure and alias matching: RELA, LGALS3, CD40, ARHGEF7, ASCC1, H3P40, ERVK-9, ERVK-11, ERVK-19, CHUK, IKBKB, IKBKG, IKBKE, TBK1, NFKB1

Caption: Galectin-3 in Viral Infections: A Comprehensive Overview. This figure depicts the intricate interplay between Galectin-3 (Gal-3), viral particles, and host cells during viral infections, emphasizing the activation of the Nuclear Factor Kappa B (NF-κB) signaling pathway. Viral particles interacting with Gal-3 on the host cell surface trigger various intracellular signaling pathways, including the NF-κB pathway. Normally, the inactive NF-κB complex—comprising RelA (p65), p50, and IκBα—is confined to the cytoplasm. The viral–Gal-3 interaction activates IκB kinase (IKK), which then phosphorylates IκBα. This phosphorylation signals IκBα for ubiquitination and subsequent proteasomal degradation, revealing the nuclear localization signal of the NF-κB dimer (RelA/p50), which translocates to the nucleus. Here, the NF-κB dimer binds to κB sites on DNA, thereby regulating the transcription of target genes with assistance from coactivators. This activity leads to diverse cellular responses, including immune response and inflammation. Concurrently, the figure illustrates immune cells, such as macrophages and T-cells, migrating towards the host cell in response to the Gal-3–virus interaction, underlining their essential roles in the immune response. Key components involved in this context include Nuclear Factor-kappa B (NF-κB), Receptor Enhancer of Nuclear Factor Kappa-B Ligand A (RelA), Inhibitor of Nuclear Factor Kappa-B Alpha (IκBα), NF-kappa-B p50 subunit (p50), I kappa B kinase (IKK), and Galectin-3 (Gal-3)
Paper: The Pivotal Role of Galectin-3 in Viral Infection: A Multifaceted Player in Host–Pathogen Interactions. Bojana S. Stojanovic, et al. Int J Mol Sci. 2023 Jun;24(11). PMC10253520, F2
Pathway figure: Galectin-3 in Viral Infections: A Comprehensive Overview
